Organisms with evidence: Pseudoselenomonas ruminantium, Escherichia coli str. K-12 substr. MG1655, Aliivibrio salmonicida LFI1238, Streptomyces coelicolor A3(2), Streptomyces pilosus
Source: MetaCyc
The source copy stores no step order; order and directions below are inferred from shared metabolites.

Steps:
1. L-lysine + H+ => cadaverine + CO2 (EC 4.1.1.18)
   enzyme: L-lysine decarboxylase, gene not recorded; cofactors: pyridoxal 5'-phosphate; activated by Fe2+
   enzyme: L-lysine decarboxylase [Selenomonas ruminantium], encoded by ldc (O50657); inhibited by DL -α-difluoromethyllysine (competitive), difluoromethylornithine (competitive)
   enzyme: lysine decarboxylase [Escherichia coli], encoded by ldcC (b0186); cofactors: pyridoxal 5'-phosphate; inhibited by pppGpp, ppGpp, putrescine, spermidine; located in cytosol
   enzyme: L-lysine decarboxylase [Aliivibrio salmonicida], encoded by bibA (B6EP92)
   enzyme: L-lysine decarboxylase, gene not recorded
   enzyme: L-lysine decarboxylase [Streptomyces coelicolor], encoded by desA (Q9L072); cofactors: pyridoxal 5'-phosphate
   enzyme: L-lysine decarboxylase, gene not recorded; cofactors: pyridoxal 5'-phosphate
   enzyme: lysine decarboxylase [Escherichia coli], encoded by cadA (b4131); cofactors: pyridoxal 5'-phosphate; inhibited by ppGpp, 6-aminohexanoate (competitive); located in cytosol
   enzyme: lysine decarboxylase [Streptomyces pilosus], encoded by desA
2. cadaverine + oxygen + a reduced unknown electron carrier => N-hydroxycadaverine + H2O + an oxidized unknown electron carrier + H+
   enzyme: cadaverine hydroxylase [Streptomyces coelicolor], encoded by desB (Q9L071)
   enzyme: cadaverine hydroxylase [Aliivibrio salmonicida], encoded by bibB (B6EP93)
   enzyme: cadaverine hydroxylase, gene not recorded
   enzyme: cadaverine hydroxylase [Streptomyces pilosus], encoded by desB
3. N-hydroxycadaverine + succinyl-CoA => N-hydroxy-N-succinylcadaverine + coenzyme A
   enzyme: hydroxycadaverine succinyl-transferase [Aliivibrio salmonicida], encoded by bibC (VSAL_I0136)
   enzyme: hydroxycadaverine acyl transferase [Streptomyces coelicolor], encoded by desC (Q9L070)
4. N-hydroxycadaverine + acetyl-CoA => N-hydroxy-N-acetylcadaverine + coenzyme A
   no enzyme is linked to this step in the database
   follows step 2
5. 2 N-hydroxy-N-succinylcadaverine + N-hydroxy-N-acetylcadaverine + ATP => H+ + desferrioxamine B + AMP + diphosphate + H2O
   no enzyme is linked to this step in the database
   follows step 3

Genes (9): ldc, ldcC, bibA, desA, cadA, desB, bibB, bibC, desC

This is the pathway desferrioxamine B biosynthesis

Identifier: PWY-6376
Synonyms: Desferal biosynthesis
Pathway class: Siderophore and Metallophore Biosynthesis
Expected taxonomic range: Streptomyces
